Organism: Homo sapiens

Regulation collected from pathway and interaction resources:
1. AR (Androgen receptor) regulates transcription of [this gene product] [HTRIdb; PMID 20610535]
2. ESR1 (Estrogen receptor) regulates transcription of [this gene product] [HTRIdb; PMID 18414489]
3. FOXP3 (Forkhead box protein P3) regulates transcription of [this gene product] [HTRIdb; PMID 20554955]

Intercellular roles and location: intracellular, transmembrane

Target: GALNT4
Identifier: Q8N4A0
Protein name: Polypeptide N-acetylgalactosaminyltransferase 4